Enzyme: purine nucleosidase
EC 3.2.2.1
Class: Hydrolases > Glycosylases > Hydrolysing N-glycosyl compounds
Systematic name: purine-nucleoside ribohydrolase
Also called: nucleosidase (misleading); purine beta-ribosidase; purine nucleoside hydrolase; purine ribonucleosidase; ribonucleoside hydrolase (misleading); nucleoside hydrolase (misleading); N-ribosyl purine ribohydrolase; nucleosidase g; N-D-ribosylpurine ribohydrolase; inosine-adenosine-guanosine preferring nucleoside hydrolase; purine-specific nucleoside N-ribohydrolase; IAG-nucleoside hydrolase; IAG-NH

[Reaction]
- a purine nucleoside + H2O = D-ribose + a purine base

[Reactions in KEGG]
- Adenosine + H2O <=> Adenine + D-Ribose (R01245)
- Guanosine + H2O <=> Guanine + D-Ribose (R01677)
- Inosine + H2O <=> Hypoxanthine + D-Ribose (R01770)
- Xanthosine + H2O <=> Xanthine + D-Ribose (R02143)
- N-D-Ribosylpurine + H2O <=> Purine + D-Ribose (R02341)
- Nicotinamide-beta-riboside + H2O <=> Nicotinamide + D-Ribose (R01273)

[Substrates]
- purine nucleoside; H2O

[Products]
- D-ribose; purine base

[Pathways]
- Purine metabolism (map00230)
- Metabolic pathways (map01100)
- Biosynthesis of secondary metabolites (map01110)

[Comment]
- The enzyme from the bacterium Ochrobactrum anthropi specifically catalyses the irreversible N-riboside hydrolysis of purine nucleosides. Pyrimidine nucleosides, purine and pyrimidine nucleotides, NAD+, NADP+ and nicotinaminde mononucleotide are not substrates [6].

[Orthologs]
- purine nucleosidase (K01239)

[History]
- EC 3.2.2.1 created 1961, modified 2006, modified 2011

[References]
- HEPPEL LA and HILMOE RJ. [Phosphorolysis and hydrolysis of purine ribosides by enzymes from yeast.] J Biol Chem 198:683-94 (1952) PMID:12999785
- Kalckar HM. Biosynthetic aspects of nucleosides and nucleic acids. Pubbl Staz Zool (Napoli) 23:87-103 (1951)
- TAKAGI Y and HORECKER BL. Purification and properties of a bacterial riboside hydrolase. J Biol Chem 225:77-86 (1957) PMID:13416219
- TARR HL. Fish muscle riboside hydrolases. Biochem J 59:386-91 (1955) PMID:14363106
- Parkin DW. Purine-specific nucleoside N-ribohydrolase from Trypanosoma brucei brucei. Purification, specificity, and kinetic mechanism. J Biol Chem 271:21713-9 (1996) PMID:8702965
- Ogawa J et al. Purification, characterization, and gene cloning of purine nucleosidase from Ochrobactrum anthropi. Appl Environ Microbiol 67:1783-7 (2001) PMID:11282633
- Versees W et al. Enzyme-substrate interactions in the purine-specific nucleoside hydrolase from Trypanosoma vivax. J Biol Chem 277:15938-46 (2002) PMID:11854281
- Mazumder-Shivakumar D and Bruice TC. Computational study of IAG-nucleoside hydrolase: determination of the preferred ground state conformation and the role of active site residues. Biochemistry 44:7805-17 (2005) PMID:15909995
